Estradiol (part 6 of 14)
Rattus norvegicus, Comparative Toxicogenomics Database, MeSH D004958

- 2,2-bis(4-hydroxyphenyl)-1,1,1-trichloroethane inhibits the reaction [FSHB protein results in increased abundance of Estradiol] (PMID 16737795)
- 2,2-bis(4-hydroxyphenyl)-1,1,1-trichloroethane inhibits the reaction [FSHB protein results in increased secretion of Estradiol] (PMID 25549949)
- Atrazine inhibits the reaction [FSHB protein results in increased abundance of Estradiol] (PMID 23583632)
- Dihydrotestosterone inhibits the reaction [FSHB protein results in increased abundance of Estradiol] (PMID 22948218)
- [Estradiol co-treated with FSHB protein] results in increased stability of and results in increased expression of TGFBR3 mRNA (PMID 15878966)
- Estradiol inhibits the reaction [Cisplatin results in increased expression of FSHB protein] (PMID 36567042)
- FSHB protein results in increased abundance of Estradiol (PMID 22067323, 22948218, 23137853)
- FSHB protein results in increased secretion of Estradiol (PMID 18401014, 25549949)
- Fulvestrant inhibits the reaction [[Estradiol co-treated with FSHB protein] results in increased stability of and results in increased expression of TGFBR3 mRNA] (PMID 15878966)
- GH1 protein inhibits the reaction [FSHB protein results in increased abundance of Estradiol] (PMID 22067323)
- hexabromocyclododecane inhibits the reaction [FSHB protein results in increased abundance of Estradiol] (PMID 24071787)
- IGF1 protein promotes the reaction [FSHB protein results in increased abundance of Estradiol] (PMID 22067323)
- Metformin inhibits the reaction [FSHB protein results in increased secretion of Estradiol] (PMID 16760380)
- Methoxychlor inhibits the reaction [FSHB protein results in increased secretion of Estradiol] (PMID 25549949)
- Methoxychlor metabolite inhibits the reaction [FSHB protein results in increased abundance of Estradiol] (PMID 16737795)
- NOG protein promotes the reaction [GH1 protein inhibits the reaction [FSHB protein results in increased abundance of Estradiol]] (PMID 22067323)
- Octreotide inhibits the reaction [FSHB protein results in increased abundance of Estradiol] (PMID 23137853)
- pasireotide inhibits the reaction [FSHB protein results in increased abundance of Estradiol] (PMID 23137853)
- pyrazolanthrone inhibits the reaction [FSHB protein results in increased abundance of Estradiol] (PMID 22067323)
- RARRES2 protein inhibits the reaction [FSHB protein results in increased abundance of Estradiol] (PMID 22948218)
- SB 203580 inhibits the reaction [FSHB protein results in increased abundance of Estradiol] (PMID 22067323)
- [Triclosan co-treated with FSHB protein] results in increased secretion of Estradiol (PMID 30447264)
- U 0126 inhibits the reaction [Atrazine inhibits the reaction [FSHB protein results in increased abundance of Estradiol]] (PMID 23583632)
- U 0126 promotes the reaction [FSHB protein results in increased abundance of Estradiol] (PMID 22067323)
- [bisphenol A co-treated with Estradiol] results in decreased expression of FUBP3 mRNA (PMID 26496021)
- [bisphenol A co-treated with Estradiol] results in increased expression of FUCA2 mRNA (PMID 26496021)
- [Testosterone co-treated with Estradiol] results in increased expression of FUT4 mRNA (PMID 32741896)
- [estradiol 3-benzoate co-treated with [Testosterone co-treated with Estradiol]] results in increased expression of FXYD3 mRNA (PMID 32741896)
- [bisphenol A co-treated with Estradiol] results in increased expression of FXYD4 mRNA (PMID 26496021)
- [estradiol 3-benzoate co-treated with [Testosterone co-treated with Estradiol]] results in increased expression of FYB1 mRNA (PMID 32741896)
- [estradiol 3-benzoate co-treated with [Testosterone co-treated with Estradiol]] results in increased expression of FYN mRNA (PMID 32741896)
- [bisphenol A co-treated with Estradiol] results in increased expression of FZD4 mRNA (PMID 26496021)
- [estradiol 3-benzoate co-treated with [Testosterone co-treated with Estradiol]] results in increased expression of G0S2 mRNA (PMID 32741896)
- [bisphenol A co-treated with Estradiol] results in increased expression of GABRA1 mRNA (PMID 26496021)
- [estradiol 3-benzoate co-treated with [Testosterone co-treated with Estradiol]] results in increased expression of GABRA1 mRNA (PMID 32741896)
- [bisphenol A co-treated with Estradiol] results in increased expression of GABRA4 mRNA (PMID 26496021)
- Dizocilpine Maleate inhibits the reaction [[Estradiol co-treated with Progesterone] results in increased expression of GAL mRNA] (PMID 8730651)
- [Estradiol co-treated with Progesterone] results in increased expression of GAL mRNA (PMID 8730651)
- [Estradiol co-treated with Testosterone] results in increased expression of GAL mRNA (PMID 11375906)
- [bisphenol A co-treated with Estradiol] results in decreased expression of GALM mRNA (PMID 26496021)
- [estradiol 3-benzoate co-treated with [Testosterone co-treated with Estradiol]] results in increased expression of GALNT14 mRNA (PMID 32741896)
- [bisphenol A co-treated with Estradiol] results in increased expression of GALNT7 mRNA (PMID 26496021)
- [estradiol 3-benzoate co-treated with [Testosterone co-treated with Estradiol]] results in increased expression of GALR3 mRNA (PMID 32741896)
- [Estradiol co-treated with Plant Preparations] results in increased expression of GALR3 mRNA (PMID 26945725)
- [bisphenol A co-treated with Estradiol] results in decreased expression of GAPDHL10 mRNA (PMID 26496021)
- [estradiol 3-benzoate co-treated with [Testosterone co-treated with Estradiol]] results in increased expression of GAS7 mRNA (PMID 32741896)
- [bisphenol A co-treated with Estradiol] results in decreased expression of GASK1B mRNA (PMID 26496021)
- [estradiol 3-benzoate co-treated with [Testosterone co-treated with Estradiol]] results in increased expression of GBP1 mRNA (PMID 32741896)
- [estradiol 3-benzoate co-treated with [Testosterone co-treated with Estradiol]] results in increased expression of GBP4 mRNA (PMID 32741896)
- [bisphenol A co-treated with Estradiol] results in increased expression of GBP6 mRNA (PMID 26496021)
- [estradiol 3-benzoate co-treated with [Testosterone co-treated with Estradiol]] results in increased expression of GBP6 mRNA (PMID 32741896)
- [bisphenol A co-treated with Estradiol] results in increased expression of GCC2 mRNA (PMID 26496021)
- [estradiol 3-benzoate co-treated with [Testosterone co-treated with Estradiol]] results in increased expression of GCH1 mRNA (PMID 32741896)
- [bisphenol A co-treated with Estradiol] results in increased expression of GCLC mRNA (PMID 26496021)
- [alpha-Tocopherol co-treated with beta-Tocopherol co-treated with gamma-Tocopherol co-treated with delta-tocopherol] affects the reaction [Estradiol affects the expression of GCLM mRNA] (PMID 22389237)
- [estradiol 3-benzoate co-treated with [Testosterone co-treated with Estradiol]] results in increased expression of GCNT1 mRNA (PMID 32741896)
- [bisphenol A co-treated with Estradiol] results in increased expression of GCNT3 mRNA (PMID 26496021)
- [estradiol 3-benzoate co-treated with [Testosterone co-treated with Estradiol]] results in increased expression of GCSAM mRNA (PMID 32741896)
- [estradiol 3-benzoate co-treated with [Testosterone co-treated with Estradiol]] results in increased expression of GDA mRNA (PMID 32741896)
- Estradiol promotes the reaction [Excitatory Amino Acid Agonists results in increased expression of GDNF mRNA] (PMID 29425760)
- Estradiol results in increased expression of and results in increased secretion of GDNF protein (PMID 15893467)
- Estradiol affects the reaction [Estrogens deficiency results in increased expression of GFAP protein alternative form] (PMID 30565903)
- [estradiol 3-benzoate co-treated with [Testosterone co-treated with Estradiol]] results in increased expression of GFI1 mRNA (PMID 32741896)
- [bisphenol A co-treated with Estradiol] results in increased expression of GFPT1 mRNA (PMID 26496021)
- [Estradiol co-treated with Plant Preparations] results in decreased expression of GFRA2 mRNA (PMID 26945725)
- [bisphenol A co-treated with Estradiol] results in decreased expression of GGA1 mRNA (PMID 26496021)
- Fulvestrant inhibits the reaction [Estradiol results in increased expression of GH1 mRNA] (PMID 19463694)
- Fulvestrant inhibits the reaction [Estradiol results in increased secretion of GH1 protein] (PMID 19463694)
- [estradiol 3-benzoate co-treated with [Testosterone co-treated with Estradiol]] results in increased expression of GIMAP6 mRNA (PMID 32741896)
- [estradiol 3-benzoate co-treated with [Testosterone co-treated with Estradiol]] results in increased expression of GIMAP7 mRNA (PMID 32741896)
- [Estradiol co-treated with bisphenol A] results in decreased expression of GJA1 mRNA (PMID 35700937)
- Tamoxifen inhibits the reaction [Estradiol affects the expression of GJA1 mRNA] (PMID 20004189)
- Estradiol affects the reaction [Hexachlorobenzene results in increased expression of GJB1 mRNA] (PMID 12117784)
- [estradiol 3-benzoate co-treated with [Testosterone co-treated with Estradiol]] results in increased expression of GJB2 mRNA (PMID 32741896)
- [Estradiol co-treated with Plant Preparations] results in increased expression of GJB2 mRNA (PMID 26945725)
- [bisphenol A co-treated with Estradiol] results in increased expression of GJB5 mRNA (PMID 26496021)
- [estradiol 3-benzoate co-treated with [Testosterone co-treated with Estradiol]] results in decreased expression of GK5 mRNA (PMID 32741896)
- [estradiol 3-benzoate co-treated with [Testosterone co-treated with Estradiol]] results in decreased expression of GLB1L3 mRNA (PMID 32741896)
- Estradiol promotes the reaction [Plant Preparations results in decreased expression of GLI1 mRNA] (PMID 26945725)
- [estradiol 3-benzoate co-treated with [Testosterone co-treated with Estradiol]] results in increased expression of GLI2 mRNA (PMID 32741896)
- [estradiol 3-benzoate co-treated with [Testosterone co-treated with Estradiol]] results in increased expression of GLIPR1 mRNA (PMID 32741896)
- [bisphenol A co-treated with Estradiol] results in increased expression of GLRX mRNA (PMID 26496021)
- [estradiol 3-benzoate co-treated with [Testosterone co-treated with Estradiol]] results in increased expression of GLRX mRNA (PMID 32741896)
- [estradiol 3-benzoate co-treated with [Testosterone co-treated with Estradiol]] results in decreased expression of GLT1D1 mRNA (PMID 32741896)
- [Estradiol co-treated with Excitatory Amino Acid Agonists] results in increased expression of GLUL mRNA (PMID 29425760)
- [bisphenol A co-treated with Estradiol] results in decreased expression of GLYATL2 mRNA (PMID 26496021)
- [estradiol 3-benzoate co-treated with [Testosterone co-treated with Estradiol]] results in increased expression of GMFG mRNA (PMID 32741896)
- [bisphenol A co-treated with Estradiol] results in increased expression of GNA14 mRNA (PMID 26496021)
- [bisphenol A co-treated with Estradiol] results in increased expression of GNA15 mRNA (PMID 26496021)
- [estradiol 3-benzoate co-treated with [Testosterone co-treated with Estradiol]] results in increased expression of GNA15 mRNA (PMID 32741896)
- [estradiol 3-benzoate co-treated with [Testosterone co-treated with Estradiol]] results in decreased expression of GNAT2 mRNA (PMID 32741896)
- [bisphenol A co-treated with Estradiol] results in increased expression of GNE mRNA (PMID 26496021)
- [bisphenol A co-treated with Estradiol] results in increased expression of GNG12 mRNA (PMID 26496021)
- [estradiol 3-benzoate co-treated with [Testosterone co-treated with Estradiol]] results in increased expression of GNGT2 mRNA (PMID 32741896)
- Estradiol affects the reaction [LHB protein results in increased susceptibility to GNRH1 protein] (PMID 17596564)
- [bisphenol A co-treated with Estradiol] results in decreased expression of GOLGA2 mRNA (PMID 26496021)
- [estradiol 3-benzoate co-treated with [Testosterone co-treated with Estradiol]] results in increased expression of GP2 mRNA (PMID 32741896)
- [Estradiol co-treated with Plant Preparations] results in increased expression of GP2 mRNA (PMID 26945725)
- [estradiol 3-benzoate co-treated with [Testosterone co-treated with Estradiol]] results in increased expression of GP6 mRNA (PMID 32741896)
- [estradiol 3-benzoate co-treated with [Testosterone co-treated with Estradiol]] results in increased expression of GPAT3 mRNA (PMID 32741896)
- [bisphenol A co-treated with Estradiol] results in increased expression of GPATCH4 mRNA (PMID 26496021)
- [bisphenol A co-treated with Estradiol] results in decreased expression of GPBP1L1 mRNA (PMID 26496021)
- [Testosterone co-treated with Estradiol] results in increased expression of GPC2 mRNA (PMID 32741896)
- [bisphenol A co-treated with Estradiol] results in decreased expression of GPC3 mRNA (PMID 26496021)
- [bisphenol A co-treated with Estradiol] results in increased expression of GPC4 mRNA (PMID 26496021)
- [estradiol 3-benzoate co-treated with [Testosterone co-treated with Estradiol]] results in decreased expression of GPC5 mRNA (PMID 32741896)
- [bisphenol A co-treated with Estradiol] results in increased expression of GPD1L mRNA (PMID 26496021)
- [Estradiol co-treated with bisphenol A] results in decreased expression of GPER mRNA (PMID 35700937)
- GPER1 protein affects the reaction [Estradiol results in decreased expression of HTR1A protein] (PMID 22265196)
- GPER1 protein affects the susceptibility to Estradiol (PMID 22265196)
- [Testosterone co-treated with Estradiol] results in increased expression of GPR150 mRNA (PMID 32741896)
- [estradiol 3-benzoate co-treated with [Testosterone co-treated with Estradiol]] results in increased expression of GPR176 mRNA (PMID 32741896)
- [estradiol 3-benzoate co-treated with [Testosterone co-treated with Estradiol]] results in increased expression of GPR31 mRNA (PMID 32741896)
- [estradiol 3-benzoate co-treated with [Testosterone co-treated with Estradiol]] results in increased expression of GPR34 mRNA (PMID 32741896)
- [estradiol 3-benzoate co-treated with [Testosterone co-treated with Estradiol]] results in increased expression of GPR35 mRNA (PMID 32741896)
- [estradiol 3-benzoate co-treated with [Testosterone co-treated with Estradiol]] results in increased expression of GPR68 mRNA (PMID 32741896)
- [estradiol 3-benzoate co-treated with [Testosterone co-treated with Estradiol]] results in increased expression of GPR84 mRNA (PMID 32741896)
- [estradiol 3-benzoate co-treated with [Testosterone co-treated with Estradiol]] results in increased expression of GPR87 mRNA (PMID 32741896)
- [estradiol 3-benzoate co-treated with [Testosterone co-treated with Estradiol]] results in increased expression of GPRC5A mRNA (PMID 32741896)
- [Progesterone co-treated with Estradiol] results in decreased activity of GPT protein (PMID 15820610)
- Estradiol affects the reaction [Paraquat affects the expression of GPX1 protein] (PMID 31715309)
- [estradiol 3-benzoate co-treated with [Testosterone co-treated with Estradiol]] results in increased expression of GPX2 mRNA (PMID 32741896)
- [bisphenol A co-treated with Estradiol] results in increased expression of GPX3 mRNA (PMID 26496021)
- [estradiol 3-benzoate co-treated with [Testosterone co-treated with Estradiol]] results in increased expression of GRAP mRNA (PMID 32741896)
- [Estradiol co-treated with Progesterone co-treated with Methylnitrosourea] results in increased expression of GRB2 mRNA (PMID 22465879)
- [Estradiol co-treated with Progesterone co-treated with Methylnitrosourea] results in increased expression of GRB2 protein (PMID 22465879)
- [estradiol 3-benzoate co-treated with [Testosterone co-treated with Estradiol]] results in increased expression of GREB1 mRNA (PMID 32741896)
- [bisphenol A co-treated with Estradiol] results in increased expression of GRIA3 mRNA (PMID 26496021)
- [bisphenol A co-treated with Estradiol] results in increased expression of GRIK1 mRNA (PMID 26496021)
- [bisphenol A co-treated with Estradiol] results in increased expression of GRIK2 mRNA (PMID 26496021)
- Estradiol inhibits the reaction [Paraquat results in decreased expression of GRIN1 protein] (PMID 31715309)
- bisphenol A inhibits the reaction [Estradiol results in increased phosphorylation of GRIN2B protein] (PMID 20858508)
- [Testosterone co-treated with Estradiol] results in increased expression of GRIN2C mRNA (PMID 32741896)
- [estradiol 3-benzoate co-treated with [Testosterone co-treated with Estradiol]] results in increased expression of GSAP mRNA (PMID 32741896)
- [estradiol 3-benzoate co-treated with [Testosterone co-treated with Estradiol]] results in increased expression of GSC mRNA (PMID 32741896)
- Estradiol inhibits the reaction [Progesterone results in decreased expression of GSK3B mRNA] (PMID 17170212)
- 11-fluoro-7-(14,14,15,15-pentafluoro-6-methyl-10-thia-6-azapentadecyl)estra-1,3-5(10)-triene-3,17-diol promotes the reaction [Estradiol results in increased expression of GSTA2 mRNA] (PMID 22127542)
- Estradiol promotes the reaction [11-fluoro-7-(14,14,15,15-pentafluoro-6-methyl-10-thia-6-azapentadecyl)estra-1,3-5(10)-triene-3,17-diol results in increased expression of GSTA2 mRNA] (PMID 22127542)
- [Progesterone co-treated with Estradiol] affects the expression of GSTA2 mRNA (PMID 24777823)
- [bisphenol A co-treated with Estradiol] results in decreased expression of GSTA3L1 mRNA (PMID 26496021)
- [estradiol 3-benzoate co-treated with [Testosterone co-treated with Estradiol]] results in decreased expression of GSTA3L1 mRNA (PMID 32741896)
- [bisphenol A co-treated with Estradiol] results in increased expression of GSTA5 mRNA (PMID 26496021)
- [alpha-Tocopherol co-treated with beta-Tocopherol co-treated with gamma-Tocopherol co-treated with delta-tocopherol] affects the reaction [Estradiol affects the expression of GSTM1 mRNA] (PMID 22389237)
- [Estradiol co-treated with Plant Preparations] results in decreased expression of GSTM5 mRNA (PMID 26945725)
- [Testosterone co-treated with Estradiol] results in increased expression of GSTM6 mRNA (PMID 32741896)
- [Estradiol co-treated with Plant Preparations] results in decreased expression of GSTM7 mRNA (PMID 26945725)
- [bisphenol A co-treated with Estradiol] results in decreased expression of GSTT2 mRNA (PMID 26496021)
- [bisphenol A co-treated with Estradiol] results in decreased expression of GTF2E1 mRNA (PMID 26496021)
- [bisphenol A co-treated with Estradiol] results in increased expression of GTF2E2 mRNA (PMID 26496021)
- [bisphenol A co-treated with Estradiol] results in decreased expression of GTF2I mRNA (PMID 26496021)
- [bisphenol A co-treated with Estradiol] results in increased expression of GUCY2F mRNA (PMID 26496021)
- [Estradiol co-treated with Plant Preparations] results in decreased expression of GULO mRNA (PMID 26945725)
- [estradiol 3-benzoate co-treated with [Testosterone co-treated with Estradiol]] results in increased expression of GXYLT2 mRNA (PMID 32741896)
- [Testosterone co-treated with Estradiol] results in increased expression of GYS2 mRNA (PMID 32741896)
- [bisphenol A co-treated with Estradiol] results in increased expression of GZMB mRNA (PMID 26496021)
- [estradiol 3-benzoate co-treated with [Testosterone co-treated with Estradiol]] results in increased expression of GZMB mRNA (PMID 32741896)
- [estradiol 3-benzoate co-treated with [Testosterone co-treated with Estradiol]] results in increased expression of GZMM mRNA (PMID 32741896)
- Fulvestrant inhibits the reaction [Estradiol affects the expression of H1F6 mRNA] (PMID 36931579)
- Fulvestrant inhibits the reaction [Estradiol results in increased expression of H2AX protein] (PMID 23788033)
- [bisphenol A co-treated with Estradiol] results in decreased expression of HADH mRNA (PMID 26496021)
- [Testosterone co-treated with Estradiol] results in increased expression of HAPLN2 mRNA (PMID 32741896)
- [bisphenol A co-treated with Estradiol] results in decreased expression of HARS1 mRNA (PMID 26496021)
- [bisphenol A co-treated with Estradiol] results in increased expression of HAS2 mRNA (PMID 26496021)
- [bisphenol A co-treated with Estradiol] results in increased expression of HBG1 mRNA (PMID 26496021)
- [bisphenol A co-treated with Estradiol] results in decreased expression of HCAR2 mRNA (PMID 26496021)
- [estradiol 3-benzoate co-treated with [Testosterone co-treated with Estradiol]] results in increased expression of HCK mRNA (PMID 32741896)
- [bisphenol A co-treated with Estradiol] results in increased expression of HCRTR2 mRNA (PMID 26496021)
- [estradiol 3-benzoate co-treated with [Testosterone co-treated with Estradiol]] results in increased expression of HCST mRNA (PMID 32741896)
- [estradiol 3-benzoate co-treated with [Testosterone co-treated with Estradiol]] results in increased expression of HDAC9 mRNA (PMID 32741896)
- [bisphenol A co-treated with Estradiol] results in decreased expression of HDGF mRNA (PMID 26496021)
- [bisphenol A co-treated with Estradiol] results in increased expression of HEBP2 mRNA (PMID 26496021)
- [bisphenol A co-treated with Estradiol] results in increased expression of HECW2 mRNA (PMID 26496021)
- [estradiol 3-benzoate co-treated with [Testosterone co-treated with Estradiol]] results in increased expression of HELZ2 mRNA (PMID 32741896)
- [bisphenol A co-treated with Estradiol] results in increased expression of HERC6 mRNA (PMID 26496021)
- [estradiol 3-benzoate co-treated with [Testosterone co-treated with Estradiol]] results in increased expression of HERC6 mRNA (PMID 32741896)
- [estradiol 3-benzoate co-treated with [Testosterone co-treated with Estradiol]] results in increased expression of HEYL mRNA (PMID 32741896)
- [bisphenol A co-treated with Estradiol] results in increased expression of HGF mRNA (PMID 26496021)
- [Testosterone co-treated with Estradiol] results in increased expression of HGF mRNA (PMID 32741896)
- Eicosapentaenoic Acid inhibits the reaction [Estradiol results in increased expression of HIF1A protein] (PMID 36774993)
- Febuxostat inhibits the reaction [Estradiol results in increased expression of HIF1A mRNA] (PMID 32228192)
- [bisphenol A co-treated with Estradiol] results in increased expression of HIF3A mRNA (PMID 26496021)
- [estradiol 3-benzoate co-treated with [Testosterone co-treated with Estradiol]] results in increased expression of HIP1 mRNA (PMID 32741896)
- [estradiol 3-benzoate co-treated with [Testosterone co-treated with Estradiol]] results in increased expression of HK3 mRNA (PMID 32741896)
- [alpha-Tocopherol co-treated with beta-Tocopherol co-treated with gamma-Tocopherol co-treated with delta-tocopherol] affects the reaction [Estradiol affects the expression of HMOX1 mRNA] (PMID 22389237)
- [alpha-Tocopherol co-treated with beta-Tocopherol co-treated with gamma-Tocopherol co-treated with delta-tocopherol] affects the reaction [Estradiol affects the expression of HMOX1 protein] (PMID 22389237)
- [estradiol 3-benzoate co-treated with [Testosterone co-treated with Estradiol]] results in increased expression of HMOX1 mRNA (PMID 32741896)
- Estradiol affects the reaction [Paraquat affects the expression of HMOX1 protein] (PMID 31715309)
- [Estradiol co-treated with Progesterone] results in increased expression of HOXA10 mRNA (PMID 18653720)
- [Estradiol co-treated with Progesterone] results in increased expression of HOXA10 protein (PMID 18653720)
- [Estradiol co-treated with Progesterone] results in increased expression of HOXA11 mRNA (PMID 18653720)
- [bisphenol A co-treated with Estradiol] results in decreased expression of HOXB3 mRNA (PMID 26496021)
- [bisphenol A co-treated with Estradiol] results in decreased expression of HOXB5 mRNA (PMID 26496021)
- [Testosterone co-treated with Estradiol] affects the reaction [estradiol-17 beta-benzoate results in increased methylation of HPCAL1 promoter] (PMID 22109888)
- [[Testosterone co-treated with Estradiol] affects the reaction [estradiol-17 beta-benzoate results in increased methylation of HPCAL1 promoter]] which affects the expression of HPCAL1 protein (PMID 22109888, 22109888)
- [Testosterone co-treated with Estradiol] results in increased methylation of HPCAL1 promoter (PMID 22109888)
- [[Testosterone co-treated with Estradiol] results in increased methylation of HPCAL1 promoter] which results in decreased expression of HPCAL1 mRNA (PMID 22109888, 22109888)
- [bisphenol A co-treated with Estradiol] results in increased expression of HPGD mRNA (PMID 26496021)
- [bisphenol A co-treated with Estradiol] results in decreased expression of HPRT1 mRNA (PMID 26496021)
- [bisphenol A co-treated with Estradiol] results in increased expression of HPSE mRNA (PMID 26496021)
- [estradiol 3-benzoate co-treated with [Testosterone co-treated with Estradiol]] results in increased expression of HROB mRNA (PMID 32741896)
- [bisphenol A co-treated with Estradiol] results in increased expression of HS3ST1 mRNA (PMID 26496021)
- [bisphenol A co-treated with Estradiol] results in increased expression of HSD11B2 mRNA (PMID 26496021)
- [estradiol 3-benzoate co-treated with [Testosterone co-treated with Estradiol]] results in increased expression of HSD11B2 mRNA (PMID 32741896)
- Fulvestrant inhibits the reaction [Estradiol affects the expression of HSD17B3 mRNA] (PMID 36931579)
- [bisphenol A co-treated with Estradiol] results in decreased expression of HSD17B4 mRNA (PMID 26496021)
- Fulvestrant inhibits the reaction [Estradiol results in increased expression of HSF2 mRNA] (PMID 36931579)
- [estradiol 3-benzoate co-treated with [Testosterone co-treated with Estradiol]] results in increased expression of HSH2D mRNA (PMID 32741896)
- [bisphenol A co-treated with Estradiol] results in decreased expression of HSPA13 mRNA (PMID 26496021)
- [bisphenol A co-treated with Estradiol] results in decreased expression of HSPA2 mRNA (PMID 26496021)
- [Estradiol co-treated with Testosterone] results in increased expression of HSPB1 mRNA (PMID 11375906)
- [bisphenol A co-treated with Estradiol] results in decreased expression of HSPB6 mRNA (PMID 26496021)
- [bisphenol A co-treated with Estradiol] results in decreased expression of HSPB8 mRNA (PMID 26496021)
- [Estradiol co-treated with Sertraline] affects the expression of HTR1A mRNA (PMID 18650020)
- Estradiol inhibits the reaction [[8-Hydroxy-2-(di-n-propylamino)tetralin binds to and results in decreased activity of HTR1A protein] which results in increased expression of OXT protein modified form] (PMID 22265196)
- Estradiol inhibits the reaction [[8-Hydroxy-2-(di-n-propylamino)tetralin binds to and results in decreased activity of HTR1A protein] which results in increased expression of POMC protein modified form] (PMID 22265196)
- [Estradiol co-treated with Plant Preparations] results in decreased expression of HTR1B mRNA (PMID 26945725)
- [Estradiol co-treated with Sertraline] affects the expression of HTR2A mRNA (PMID 18650020)
- Estradiol promotes the reaction [Sertraline results in increased expression of HTR2A mRNA] (PMID 18650020)
- [estradiol 3-benzoate co-treated with [Testosterone co-treated with Estradiol]] results in decreased expression of HTR2C mRNA (PMID 32741896)
- [Estradiol co-treated with Sertraline] affects the expression of HTR2C mRNA (PMID 18650020)
- Estradiol promotes the reaction [Sertraline results in increased expression of HTR2C mRNA] (PMID 18650020)
- [estradiol 3-benzoate co-treated with [Testosterone co-treated with Estradiol]] results in increased expression of HVCN1 mRNA (PMID 32741896)
- [bisphenol A co-treated with Estradiol] results in increased expression of HYAL4 mRNA (PMID 26496021)
- [bisphenol A co-treated with Estradiol] results in decreased expression of HYOU1 mRNA (PMID 26496021)
- [estradiol 3-benzoate co-treated with [Testosterone co-treated with Estradiol]] results in increased expression of ICAM2 mRNA (PMID 32741896)
- [estradiol 3-benzoate co-treated with [Testosterone co-treated with Estradiol]] results in increased expression of ICAM5 mRNA (PMID 32741896)
- [estradiol 3-benzoate co-treated with [Testosterone co-treated with Estradiol]] results in increased expression of ICOS mRNA (PMID 32741896)
- [Estradiol co-treated with Testosterone] results in increased expression of ID1 mRNA (PMID 11375906)
- [Estradiol co-treated with Testosterone] results in increased expression of ID1 protein (PMID 11375906)
- [bisphenol A co-treated with Estradiol] results in decreased expression of ID4 mRNA (PMID 26496021)
- [bisphenol A co-treated with Estradiol] results in decreased expression of IDH1 mRNA (PMID 26496021)
- [bisphenol A co-treated with Estradiol] results in decreased expression of IDH2 mRNA (PMID 26496021)
- [bisphenol A co-treated with Estradiol] results in decreased expression of IDH3G mRNA (PMID 26496021)
- [estradiol 3-benzoate co-treated with [Testosterone co-treated with Estradiol]] results in increased expression of IER5 mRNA (PMID 32741896)
- [estradiol 3-benzoate co-treated with [Testosterone co-treated with Estradiol]] results in increased expression of IFI214 mRNA (PMID 32741896)
- [estradiol 3-benzoate co-treated with [Testosterone co-treated with Estradiol]] results in increased expression of IFI27L2B mRNA (PMID 32741896)
- [estradiol 3-benzoate co-treated with [Testosterone co-treated with Estradiol]] results in increased expression of IFI44 mRNA (PMID 32741896)
- [estradiol 3-benzoate co-treated with [Testosterone co-treated with Estradiol]] results in increased expression of IFI44L mRNA (PMID 32741896)
- [estradiol 3-benzoate co-treated with [Testosterone co-treated with Estradiol]] results in increased expression of IFI47 mRNA (PMID 32741896)
- [Testosterone co-treated with Estradiol] results in increased expression of IFIH1 mRNA (PMID 32741896)
- [estradiol 3-benzoate co-treated with [Testosterone co-treated with Estradiol]] results in increased expression of IFIT1BL mRNA (PMID 32741896)
- [estradiol 3-benzoate co-treated with [Testosterone co-treated with Estradiol]] results in increased expression of IFIT3 mRNA (PMID 32741896)
